Pathway: peptidoglycan biosynthesis
Organism: Shigella boydii serotype 4 (strain Sb227)

Class: Cell wall biogenesis

Member: Phospho-N-acetylmuramoyl-pentapeptide-transferase, gene mraY (SBO_0075), UniProt Q326E8, EC 2.7.8.13
  UDP-N-acetyl-alpha-D-muramoyl-L-alanyl-gamma-D-glutamyl-meso-2,6-diaminopimeloyl-D-alanyl-D-alanine + di-trans,octa-cis-undecaprenyl phosphate = di-trans,octa-cis-undecaprenyl diphospho-N-acetyl-alpha-D-muramoyl-L-alanyl-D-glutamyl-meso-2,6-diaminopimeloyl-D-alanyl-D-alanine + UMP [RHEA:28386]
  Cofactors: Mg(2+)
  Location: Cell inner membrane; Multi-pass membrane protein
  Function: Catalyzes the initial step of the lipid cycle reactions in the biosynthesis of the cell wall peptidoglycan: transfers peptidoglycan precursor phospho-MurNAc-pentapeptide from UDP-MurNAc-pentapeptide onto the lipid carrier undecaprenyl phosphate, yielding undecaprenyl-pyrophosphoryl-MurNAc-pentapeptide, known as lipid I.
  Evidence for the pathway: by sequence model
Member: Biosynthetic peptidoglycan transglycosylase, gene mtgA (SBO_3174), UniProt Q31W84, EC 2.4.99.28
  [GlcNAc-(1->4)-Mur2Ac(oyl-L-Ala-gamma-D-Glu-L-Lys-D-Ala-D-Ala)](n)-di-trans,octa-cis-undecaprenyl diphosphate + beta-D-GlcNAc-(1->4)-Mur2Ac(oyl-L-Ala-gamma-D-Glu-L-Lys-D-Ala-D-Ala)-di-trans,octa-cis-undecaprenyl diphosphate = [GlcNAc-(1->4)-Mur2Ac(oyl-L-Ala-gamma-D-Glu-L-Lys-D-Ala-D-Ala)](n+1)-di-trans,octa-cis-undecaprenyl diphosphate + di-trans,octa-cis-undecaprenyl diphosphate + H(+) [RHEA:23708]
  Location: Cell inner membrane; Single-pass membrane protein
  Function: Peptidoglycan polymerase that catalyzes glycan chain elongation from lipid-linked precursors.
  Evidence for the pathway: by sequence model
Member: UDP-N-acetylglucosamine 1-carboxyvinyltransferase, gene murA (SBO_3193), UniProt Q31W66, EC 2.5.1.7
  phosphoenolpyruvate + UDP-N-acetyl-alpha-D-glucosamine = UDP-N-acetyl-3-O-(1-carboxyvinyl)-alpha-D-glucosamine + phosphate [RHEA:18681]
  Location: Cytoplasm
  Function: Cell wall formation. Adds enolpyruvyl to UDP-N-acetylglucosamine.
  Evidence for the pathway: by sequence model
Member: UDP-N-acetylenolpyruvoylglucosamine reductase, gene murB (SBO_3992), UniProt Q31U21, EC 1.3.1.98
  UDP-N-acetyl-alpha-D-muramate + NADP(+) = UDP-N-acetyl-3-O-(1-carboxyvinyl)-alpha-D-glucosamine + NADPH + H(+) [RHEA:12248]
  Cofactors: FAD
  Location: Cytoplasm
  Function: Cell wall formation.
  Evidence for the pathway: by sequence model
Member: UDP-N-acetylmuramate--L-alanine ligase, gene murC (SBO_0079), UniProt Q326E4, EC 6.3.2.8
  UDP-N-acetyl-alpha-D-muramate + L-alanine + ATP = UDP-N-acetyl-alpha-D-muramoyl-L-alanine + ADP + phosphate + H(+) [RHEA:23372]
  Location: Cytoplasm
  Function: Cell wall formation.
  Evidence for the pathway: by sequence model
Member: UDP-N-acetylmuramoylalanine--D-glutamate ligase, gene murD (SBO_0076), UniProt Q326E7, EC 6.3.2.9
  UDP-N-acetyl-alpha-D-muramoyl-L-alanine + D-glutamate + ATP = UDP-N-acetyl-alpha-D-muramoyl-L-alanyl-D-glutamate + ADP + phosphate + H(+) [RHEA:16429]
  Location: Cytoplasm
  Function: Cell wall formation. Catalyzes the addition of glutamate to the nucleotide precursor UDP-N-acetylmuramoyl-L-alanine (UMA).
  Evidence for the pathway: by sequence model
Member: UDP-N-acetylglucosamine--N-acetylmuramyl-(pentapeptide) pyrophosphoryl-undecaprenol N-acetylglucosamine transferase, gene murG (SBO_0078), UniProt Q326E5, EC 2.4.1.227
  di-trans,octa-cis-undecaprenyl diphospho-N-acetyl-alpha-D-muramoyl-L-alanyl-D-glutamyl-meso-2,6-diaminopimeloyl-D-alanyl-D-alanine + UDP-N-acetyl-alpha-D-glucosamine = di-trans,octa-cis-undecaprenyl diphospho-[N-acetyl-alpha-D-glucosaminyl-(1->4)]-N-acetyl-alpha-D-muramoyl-L-alanyl-D-glutamyl-meso-2,6-diaminopimeloyl-D-alanyl-D-alanine + UDP + H(+) [RHEA:31227]
  Location: Cell inner membrane; Peripheral membrane protein; Cytoplasmic side
  Function: Cell wall formation. Catalyzes the transfer of a GlcNAc subunit on undecaprenyl-pyrophosphoryl-MurNAc-pentapeptide (lipid intermediate I) to form undecaprenyl-pyrophosphoryl-MurNAc-(pentapeptide)GlcNAc (lipid intermediate II).
  Evidence for the pathway: by sequence model
